Complex: pre-mRNA cleavage factor IIm complex
Organism: Homo sapiens
Complex Portal accession: CPX-2692
Also called: CFIIm complex

Required for the activation of the mRNA cleavage and polyadenylation specificity factor complex (CPX-2698), an endonuclease responsible for the 3' end processing of most mRNAs.The cleavage of PSFC additionally requires the cleavage stimulatory factor (CPX-2701/CPX-2703) and RBBP6 (Q7Z6E9),

Gene Ontology: mRNA cleavage factor complex (GO:0005849); regulation of mRNA 3'-end processing (GO:0031440)

Components:
1. PCF11 (Pre-mRNA cleavage complex 2 protein Pcf11, UniProt O94913)
2. CLP1 (Polyribonucleotide 5'-hydroxyl-kinase Clp1, UniProt Q92989)

Evidence: physical interaction evidence used in manual assertion (ECO:0000353); intact:EBI-32710594
References: PMID 35177536